IMP biosynthesis via de novo pathway in Cryptococcus deneoformans (strain B-3501A) (Cryptococcus neoformans var. neoformans serotype D)

Class: Purine metabolism

Sub-pathway: 5-amino-1-(5-phospho-D-ribosyl)imidazole-4-carboxylate from 5-amino-1-(5-phospho-D-ribosyl)imidazole (carboxylase route)
Step 1 of 1: Phosphoribosylaminoimidazole carboxylase, gene ADE2 (CNBE2520), UniProt P0CQ37, EC 4.1.1.21
  5-amino-1-(5-phospho-D-ribosyl)imidazole-4-carboxylate + H(+) = 5-amino-1-(5-phospho-beta-D-ribosyl)imidazole + CO2 [RHEA:10792]
